FPR4 has a role in rDNA maintenance
GO-CAM causal activity model. Organism: Saccharomyces cerevisiae S288C.

Activities:
1. activity of FPR4 [mutant phenotype: PMID 38058218]
   is causally upstream of or within maintenance of rDNA [mutant phenotype: PMID 38058218]

Gene products: FPR4